Organism: Mus musculus
Source: PhosphoSitePlus disease-associated sites

Proteins with other changes (1):
- Fgd1 (FYVE, RhoGEF and PH domain containing 1): S205-p mutation of site; PMID 20045932

Disease: Aarskog-Scott syndrome
